Curated chemical-gene interactions, Comparative Toxicogenomics Database
Organism: Danio rerio

Effects on cell and tissue processes:
- [the compound co-treated with 3-benzyl-7-(2-benzoxazolyl)thio-1,2,3-triazolo(4,5-d)pyrimidine] inhibits the reaction [methylmercuric chloride results in decreased hair cell differentiation], in Embryo, Nonmammalian (PMID 34954246)

Compound: diphenyleneiodonium (MeSH C007517)
